Curated chemical-gene interactions, Comparative Toxicogenomics Database
Organism: Ursus maritimus

The compound results in increased activity of protein:
- NR1I2 (PMID 25680588)

Compound: Clotrimazole (MeSH D003022)
